Curated chemical-gene interactions, Comparative Toxicogenomics Database
Organism: Rattus norvegicus

The compound results in increased expression of mRNA:
- Abcc2 (PMID 11897625)

Compound: bilirubin glucuronate (MeSH C016266)
